FPR2 signaling triggers MARK2 phosphorylation
Phosphorylation Sites in Protein Kinases and Phosphatases Regulated by Formyl Peptide Receptor 2 Signaling. Maria Carmela Annunziata, et al. Int J Mol Sci. 2020 Jun;21(11):3818. PMC7312799, F3

FPR2 signaling triggers MARK2 phosphorylation. FPR2 stimulation triggers Ras/MAPK pathway. We hypothesize that Ser486 residue of MARK2 is phosphorylated by not yet identified kinases downstream to Ras cascade.

Candidate Mus musculus genes, from OCR of the figure and alias matching: Fpr2, ras, Mark2
